Malathion
Drosophila melanogaster, Comparative Toxicogenomics Database, MeSH D008294

Interactions in context:
- CYP6G1 protein affects the susceptibility to Malathion (PMID 12826097)
- Malathion inhibits the reaction [EST-6 protein results in increased metabolism of Formic Acid Esters] (PMID 30586)
- HMT-1 mRNA results in decreased susceptibility to Malathion (PMID 28803989)
- KEAP1 protein results in increased susceptibility to Malathion (PMID 21896655)
- MDR50 mRNA results in increased susceptibility to Malathion (PMID 28803989)
- MDR65 gene mutant form results in increased susceptibility to Malathion (PMID 28803989)
- MDR65 mRNA results in decreased susceptibility to Malathion (PMID 28803989)
- PDP1 protein results in decreased susceptibility to Malathion (PMID 20348229)
